Organism: Homo sapiens

Regulation collected from pathway and interaction resources:
[this gene product] ([this gene product]) acts on [this gene product] [HINT, phosphoELM; PMID 27545623, 34445192, 34545159, 11884394]

Intercellular roles and location: intracellular, receptor, transmembrane

Target: DCLK1
Identifier: O15075
Protein name: Serine/threonine-protein kinase DCLK1